# Glycine N-acyltransferase (gene GLYAT, UniProt Q2KIR7, BMDBP00956)

Organism: Bos taurus
Type: enzyme
EC: 2.3.1.13, 2.3.1.71
General function: Involved in glycine N-acyltransferase activity
Specific function: Mitochondrial acyltransferase which transfers an acyl group to the N-terminus of glycine and glutamine, although much less efficiently. Can conjugate a multitude of substrates to form a variety of N-acylglycines, thereby detoxify xenobiotics, such as benzoic acid or salicylic acid, and endogenous organic acids, such as isovaleric acid.

## Reactions
Phenylacetyl-CoA + L-Glutamine => Alpha-N-Phenylacetyl-L-glutamine + Coenzyme A

## Associated metabolites
Glycine